# Longevity regulating pathway - Homo sapiens (human)
KEGG pathway hsa04211
Organism: Homo sapiens (human) (Eukaryotes > Animals > Mammals > Primates)
Class: Organismal Systems > Aging

Regulation of longevity depends on genetic and environmental factors. Caloric restriction (CR), that is limiting food intake, is recognized in mammals as the best characterized and most reproducible strategy for extending lifespan. Four pathways have been implicated in mediating the CR effect. These are the insulin like growth factor (IGF-1)/insulin signaling pathway, the sirtuin pathway, the adenosine monophosphate (AMP) activated protein kinase (AMPK) pathway and the target of rapamycin (TOR) pathway. The collective response of these pathways to CR is believed to promote cellular fitness and ultimately longevity via activation of autophagy, stress defense mechanisms, and survival pathways while attenuating proinflammatory mediators and cellular growth. Furthermore, there is evidence supporting that life span extension can be achieved with pharmacologic agents that mimic the effects of caloric restriction, such as rapamycin, via mTOR signaling blockade, resveratrol, by activating SIRT1 activity, and metformin, which seems to be a robust stimulator of AMPK activity. As an aging suppressor, Klotho is an important molecule in aging processes and its overexpression results in longevity.

## Interactions and regulation
Key: -> activation, -| inhibition, => induced expression, =| repressed expression, --- binding, -+- dissociation, ..> indirect effect, -/- lost interaction, ... state change.
KL -| INSR; IRS1/IRS4/IRS2
INSR -> IRS1/IRS4/IRS2
IRS1/IRS4/IRS2 -> PIK3CA group (PIK3CA, PIK3CB, PIK3CD, PIK3R1, PIK3R2, PIK3R3)
PIK3CA group -> Phosphatidylinositol-3,4,5-trisphosphate
Phosphatidylinositol-3,4,5-trisphosphate -> AKT3/AKT1/AKT2
AKT3/AKT1/AKT2 -> ADCY1 group (ADCY1, ADCY2, ADCY3, ADCY5, ADCY6, ADCY7, ADCY8, ADCY9, ADCY4)
AKT3/AKT1/AKT2 -> MTOR/RPTOR/AKT1S1 (phosphorylation)
AKT3/AKT1/AKT2 -| the complex of TSC2 + TSC1
AKT3/AKT1/AKT2 -| FOXO1/FOXO3 (phosphorylation)
ADCY1 group -> 3',5'-Cyclic AMP
3',5'-Cyclic AMP -> PRKACA/PRKACB/PRKACG
PRKACA/PRKACB/PRKACG -| FOXO1/FOXO3 (phosphorylation)
PRKACA/PRKACB/PRKACG => EHMT2/EHMT1
FOXO1/FOXO3 => SOD2; CAT; ATG5
the complex of TSC2 + TSC1 -| RHEB
RHEB -> MTOR/RPTOR/AKT1S1
MTOR/RPTOR/AKT1S1 -> RPS6KB1/RPS6KB2 (phosphorylation)
MTOR/RPTOR/AKT1S1 -| the complex of ULK1 + RB1CC1 + ATG13 + ATG101; EIF4EBP1 (phosphorylation)
EIF4EBP1 -| EIF4E/EIF4E1B/EIF4E2
INS -> INSR
IGF1 -> IGF1R
IGF1R -> HRAS/KRAS/NRAS
HRAS/KRAS/NRAS -> PIK3CA group
KL -| IGF1R
Sirolimus -> MTOR/RPTOR/AKT1S1
ADIPOQ -> ADIPOR1/ADIPOR2
ADIPOR1/ADIPOR2 -> APPL1
APPL1 -> Calcium cation
Calcium cation -> CAMKK2
CAMKK2 -> PRKAG2 group (PRKAG2, PRKAG3, PRKAA1, PRKAA2, PRKAB1, PRKAB2, PRKAG1); CAMK4 (phosphorylation)
PRKAG2 group -> the complex of TSC2 + TSC1 (phosphorylation)
PRKAG2 group -> NAD+
PRKAG2 group -| MTOR/RPTOR/AKT1S1
PRKAG2 group -> FOXO1/FOXO3
NAD+ -> SIRT1
SIRT1 -> PPARGC1A; FOXO1/FOXO3
SIRT1 -| BAX; TP53; NFKB1/RELA; PPARG
CAMK4 => PPARGC1A (indirect effect)
Metformin -> PRKAG2 group (indirect effect)
Metformin -| MTOR/RPTOR/AKT1S1 (indirect effect)
AMP -> STK11 (indirect effect)
STK11 -> PRKAG2 group (phosphorylation)
TP53 => SESN3/SESN1/SESN2
SESN3/SESN1/SESN2 -> PRKAG2 group
Resveratrol -> SIRT1 (indirect effect)

## Genes
AKT3 (10000): AKT serine/threonine kinase 3 [K04456; EC 2.7.11.1]
CREB3 (10488): cAMP responsive element binding protein 3 [K09048]
CAMKK2 (10645): calcium/calmodulin dependent protein kinase kinase 2 [K07359; EC 2.7.11.17]
ADCY1 (107): adenylate cyclase 1 [K08041; EC 4.6.1.1]
ADCY2 (108): adenylate cyclase 2 [K08042; EC 4.6.1.1]
PPARGC1A (10891): PPARG coactivator 1 alpha [K07202]
ADCY3 (109): adenylate cyclase 3 [K08043; EC 4.6.1.1]
EHMT2 (10919): euchromatic histone lysine methyltransferase 2 [K11420; EC 2.1.1.355]
P3R3URF-PIK3R3 (110117499): P3R3URF-PIK3R3 readthrough [K02649]
ADCY5 (111): adenylate cyclase 5 [K08045; EC 4.6.1.1]
ADCY6 (112): adenylate cyclase 6 [K08046; EC 4.6.1.1]
ADCY7 (113): adenylate cyclase 7 [K08047; EC 4.6.1.1]
ADCY8 (114): adenylate cyclase 8 [K08048; EC 4.6.1.1]
ADCY9 (115): adenylate cyclase 9 [K08049; EC 4.6.1.1]
CREB1 (1385): cAMP responsive element binding protein 1 [K05870]
ATF2 (1386): activating transcription factor 2 [K04450]
ATF6B (1388): activating transcription factor 6 beta [K09049]
SESN3 (143686): sestrin 3 [K10141]
CREB3L4 (148327): cAMP responsive element binding protein 3 like 4 [K09048]
ADCY4 (196883): adenylate cyclase 4 [K08044; EC 4.6.1.1]
EIF4E (1977): eukaryotic translation initiation factor 4E [K03259]
EIF4EBP1 (1978): eukaryotic translation initiation factor 4E binding protein 1 [K07205]
AKT1 (207): AKT serine/threonine kinase 1 [K04456; EC 2.7.11.1]
AKT2 (208): AKT serine/threonine kinase 2 [K04456; EC 2.7.11.1]
FOXO1 (2308): forkhead box O1 [K07201]
FOXO3 (2309): forkhead box O3 [K09408]
SIRT1 (23411): sirtuin 1 [K11411; EC 2.3.1.286]
MTOR (2475): mechanistic target of rapamycin kinase [K07203; EC 2.7.11.1]
EIF4E1B (253314): eukaryotic translation initiation factor 4E family member 1B [K03259]
APPL1 (26060): adaptor protein, phosphotyrosine interacting with PH domain and leucine zipper 1 [K08733]
SESN1 (27244): sestrin 1 [K10141]
HRAS (3265): HRas proto-oncogene, GTPase [K02833]
IGF1 (3479): insulin like growth factor 1 [K05459]
IGF1R (3480): insulin like growth factor 1 receptor [K05087; EC 2.7.10.1]
INS (3630): insulin [K04526]
INSR (3643): insulin receptor [K04527; EC 2.7.10.1]
IRS1 (3667): insulin receptor substrate 1 [K16172]
KRAS (3845): KRAS proto-oncogene, GTPase [K07827]
ATF4 (468): activating transcription factor 4 [K04374]
NFKB1 (4790): nuclear factor kappa B subunit 1 [K02580]
NRAS (4893): NRAS proto-oncogene, GTPase [K07828]
ADIPOR1 (51094): adiponectin receptor 1 [K07297]
PRKAG2 (51422): protein kinase AMP-activated non-catalytic subunit gamma 2 [K07200]
PIK3CA (5290): phosphatidylinositol-4,5-bisphosphate 3-kinase catalytic subunit alpha [K00922; EC 2.7.1.153]
PIK3CB (5291): phosphatidylinositol-4,5-bisphosphate 3-kinase catalytic subunit beta [K00922; EC 2.7.1.153]
PIK3CD (5293): phosphatidylinositol-4,5-bisphosphate 3-kinase catalytic subunit delta [K00922; EC 2.7.1.153]
PIK3R1 (5295): phosphoinositide-3-kinase regulatory subunit 1 [K02649]
PIK3R2 (5296): phosphoinositide-3-kinase regulatory subunit 2 [K02649]
PRKAG3 (53632): protein kinase AMP-activated non-catalytic subunit gamma 3 [K07200]
PPARG (5468): peroxisome proliferator activated receptor gamma [K08530]
PRKAA1 (5562): protein kinase AMP-activated catalytic subunit alpha 1 [K07198; EC 2.7.11.31]
PRKAA2 (5563): protein kinase AMP-activated catalytic subunit alpha 2 [K07198; EC 2.7.11.31]
PRKAB1 (5564): protein kinase AMP-activated non-catalytic subunit beta 1 [K07199]
PRKAB2 (5565): protein kinase AMP-activated non-catalytic subunit beta 2 [K07199]
PRKACA (5566): protein kinase cAMP-activated catalytic subunit alpha [K04345; EC 2.7.11.11]
PRKACB (5567): protein kinase cAMP-activated catalytic subunit beta [K04345; EC 2.7.11.11]
PRKACG (5568): protein kinase cAMP-activated catalytic subunit gamma [K04345; EC 2.7.11.11]
PRKAG1 (5571): protein kinase AMP-activated non-catalytic subunit gamma 1 [K07200]
RPTOR (57521): regulatory associated protein of MTOR complex 1 [K07204]
BAX (581): BCL2 associated X, apoptosis regulator [K02159]
RELA (5970): RELA proto-oncogene, NF-kB subunit [K04735]
RHEB (6009): Ras homolog, mTORC1 binding [K07208]
ATG101 (60673): autophagy related 101 [K19730]
RPS6KB1 (6198): ribosomal protein S6 kinase B1 [K04688; EC 2.7.11.1]
RPS6KB2 (6199): ribosomal protein S6 kinase B2 [K04688; EC 2.7.11.1]
CREB3L2 (64764): cAMP responsive element binding protein 3 like 2 [K09048]
SOD2 (6648): superoxide dismutase 2 [K04564; EC 1.15.1.1]
STK11 (6794): serine/threonine kinase 11 [K07298; EC 2.7.11.1]
TP53 (7157): tumor protein p53 [K04451]
TSC1 (7248): TSC complex subunit 1 [K07206]
TSC2 (7249): TSC complex subunit 2 [K07207]
ADIPOR2 (79602): adiponectin receptor 2 [K07297]
EHMT1 (79813): euchromatic histone lysine methyltransferase 1 [K11420; EC 2.1.1.355]
CAMK4 (814): calcium/calmodulin dependent protein kinase IV [K05869; EC 2.7.11.17]
SESN2 (83667): sestrin 2 [K10141, K20394]
ULK1 (8408): unc-51 like autophagy activating kinase 1 [K21357; EC 2.7.11.1]
AKT1S1 (84335): AKT1 substrate 1 [K16184]
CREB3L3 (84699): cAMP responsive element binding protein 3 like 3 [K09048]
CAT (847): catalase [K03781; EC 1.11.1.6]
IRS4 (8471): insulin receptor substrate 4 [K17446]
PIK3R3 (8503): phosphoinositide-3-kinase regulatory subunit 3 [K02649]
IRS2 (8660): insulin receptor substrate 2 [K07187]
CREB3L1 (90993): cAMP responsive element binding protein 3 like 1 [K09048]
KL (9365): klotho [K14756; EC 3.2.1.31]
ADIPOQ (9370): adiponectin, C1Q and collagen domain containing [K07296]
EIF4E2 (9470): eukaryotic translation initiation factor 4E family member 2 [K03259]
ATG5 (9474): autophagy related 5 [K08339]
CREB5 (9586): cAMP responsive element binding protein 5 [K09047]
ATG13 (9776): autophagy related 13 [K08331]
RB1CC1 (9821): RB1 inducible coiled-coil 1 [K17589]

## Compounds on the reference map, across all species
NAD+; AMP; Calcium cation; 3',5'-Cyclic AMP; Resveratrol; Phosphatidylinositol-3,4,5-trisphosphate; Metformin; Sirolimus

## Drugs
Edasalonexent (USAN/INN); Veligrotug (USAN/INN)

## Related pathways
NF-kappa B signaling pathway; FoxO signaling pathway; p53 signaling pathway; Autophagy - animal; mTOR signaling pathway; PI3K-Akt signaling pathway; AMPK signaling pathway; Insulin signaling pathway

## References
Barzilai N et al. The critical role of metabolic pathways in aging. Diabetes 61:1315-22 (2012) doi:10.2337/db11-1300
Fontana L et al. Extending healthy life span--from yeast to humans. Science 328:321-6 (2010) doi:10.1126/science.1172539
Feng Z et al. The Regulation of Aging and Longevity: A New and Complex Role of p53. Genes Cancer 2:443-52 (2011) doi:10.1177/1947601911410223
Kenyon CJ. The genetics of ageing. Nature 464:504-12 (2010) doi:10.1038/nature08980
Cheng CW et al. Prolonged fasting reduces IGF-1/PKA to promote hematopoietic-stem-cell-based regeneration and reverse immunosuppression. Cell Stem Cell 14:810-23 (2014) doi:10.1016/j.stem.2014.04.014
Morris BJ et al. FOXO3: A Major Gene for Human Longevity - A Mini-Review. Gerontology 61:515-25 (2015) doi:10.1159/000375235
Pyo JO et al. Overexpression of Atg5 in mice activates autophagy and extends lifespan. Nat Commun 4:2300 (2013) doi:10.1038/ncomms3300
Madeo F et al. Essential role for autophagy in life span extension. J Clin Invest 125:85-93 (2015) doi:10.1172/JCI73946
Passtoors WM et al. Gene expression analysis of mTOR pathway: association with human longevity. Aging Cell 12:24-31 (2013) doi:10.1111/acel.12015
Markaki M and Tavernarakis N. Metabolic control by target of rapamycin and autophagy during ageing - a mini-review. Gerontology 59:340-8 (2013) doi:10.1159/000348599
Dali-Youcef N et al. Sirtuins: the 'magnificent seven', function, metabolism and longevity. Ann Med 39:335-45 (2007) doi:10.1080/07853890701408194
Ruderman NB et al. AMPK and SIRT1: a long-standing partnership? Am J Physiol Endocrinol Metab 298:E751-60 (2010) doi:10.1152/ajpendo.00745.2009
Iwabu M et al. Adiponectin and AdipoR1 regulate PGC-1alpha and mitochondria by Ca(2+) and AMPK/SIRT1. Nature 464:1313-9 (2010) doi:10.1038/nature08991
Ramis MR et al. Caloric restriction, resveratrol and melatonin: Role of SIRT1 and implications for aging and related-diseases. Mech Ageing Dev 146-148:28-41 (2015) doi:10.1016/j.mad.2015.03.008
Canto C et al. AMPK regulates energy expenditure by modulating NAD+ metabolism and SIRT1 activity. Nature 458:1056-60 (2009) doi:10.1038/nature07813
Esmaili S et al. The multifaceted and controversial immunometabolic actions of adiponectin. Trends Endocrinol Metab 25:444-51 (2014) doi:10.1016/j.tem.2014.06.001
Mouchiroud L et al. Life span extension by resveratrol, rapamycin, and metformin: The promise of dietary restriction mimetics for an healthy aging. Biofactors 36:377-82 (2010) doi:10.1002/biof.127
Tucci P. Caloric restriction: is mammalian life extension linked to p53? Aging (Albany NY) 4:525-34 (2012) doi:10.18632/aging.100481
Budanov AV and Karin M. p53 target genes sestrin1 and sestrin2 connect genotoxic stress and mTOR signaling. Cell 134:451-60 (2008) doi:10.1016/j.cell.2008.06.028
Sopjani M et al. Intracellular signaling of the aging suppressor protein Klotho. Curr Mol Med 15:27-37 (2015) doi:10.2174/1566524015666150114111258
Longo VD et al. Turning anti-ageing genes against cancer. Nat Rev Mol Cell Biol 9:903-10 (2008) doi:10.1038/nrm2526
